Left side:
- a 3-acyl-sn-glycerol [3-acyl-sn-glycerol]: CHEBI:64760; formula C4H7O4R, charge 0; SMILES *C(=O)OC[C@H](O)CO
- a 1,2-diacyl-sn-glycero-3-phosphocholine [1,2-diacyl-sn-glycero-3-phosphocholine]: CHEBI:57643; formula C10H18NO8PR2, charge 0; SMILES [1*]C(=O)OC[C@H](COP(=O)([O-])OCC[N+](C)(C)C)OC([2*])=O
Right side:
- a 1,3-diacyl-sn-glycerol [1,3-diacyl-sn-glycerol]: CHEBI:77272; formula C5H6O5R2, charge 0; SMILES [1*]C(=O)OC[C@@H](O)COC([2*])=O
- a 1-acyl-sn-glycero-3-phosphocholine [1-O-acyl-sn-glycero-3-phosphocholine]: CHEBI:58168; formula C9H19NO7PR, charge 0; SMILES [1*]C(=O)OC[C@@H](O)COP(=O)([O-])OCC[N+](C)(C)C
Reaction SMILES (left to right): *C(=O)OC[C@H](O)CO.[1*]C(=O)OC[C@]([H])(COP(=O)([O-])OCC[N+](C)(C)C)OC([2*])=O>>[1*]C(=O)OC[C@@H](O)COC([2*])=O.[1*]C(=O)OC[C@@H](O)COP(=O)([O-])OCC[N+](C)(C)C
Status: approved, chemically balanced.

Literature: PMID:17626977

These participants make up RHEA:39659: a 3-acyl-sn-glycerol + a 1,2-diacyl-sn-glycero-3-phosphocholine = a 1,3-diacyl-sn-glycerol + a 1-acyl-sn-glycero-3-phosphocholine
Specific form of: a 3-acyl-sn-glycerol + a 1,2-diacyl-sn-glycero-3-phosphocholine = a monoacyl-sn-glycero-3-phosphocholine + a 1,3-diacyl-sn-glycerol (RHEA:44468); a 3-acyl-sn-glycerol + a 1,2-diacyl-sn-glycero-3-phosphocholine = a 1,3-diacylglycerol + a 1-acyl-sn-glycero-3-phosphocholine (RHEA:78131)
